Q80ZL6
Organism: Mus musculus

Receptors in cell-cell communication lists:
- A0A0J9YUX1: listed by OmniPath ligrecextra; PMID 11486033, 10574949, 22244757, 25772309, 8663044, 16597617
- A0A0R4IZY3: listed by OmniPath ligrecextra; PMID 11486033, 25772309, 10736564, 16597617
- E9QK53: listed by OmniPath ligrecextra; stimulation; PMID 8663044, 25772309, 10751172, 23331499, 16597617, 16384934
- Fgfr1 (Fibroblast growth factor receptor 1): listed by OmniPath ligrecextra; PMID 10574949, 22244757, 25772309, 8290257, 16597617